One subsystem of iECED1_1282, a genome-scale metabolic model of Escherichia coli ED1a: 15 reactions and 13 genes.

1. 1-deoxy-d-xyluose transport
   1-deoxy-D-xylulose [extracellular space] <-> 1-deoxy-D-xylulose [periplasm]
   Genes: phoE [ECED1_0275] or ompC [ECED1_2681]

2. Chitobiose transport via PTS
   Chitobiose [periplasm] + Phosphoenolpyruvate [cytosol] -> Chitobiose-6-phosphate [cytosol] + Pyruvate [cytosol]
   Genes: chbA [ECED1_1938] and chbB [ECED1_1940] and chbC [ECED1_1939] and ptsH [ECED1_2859] and ptsI [ECED1_2860] Closed in the default model.

3. Nicotinamide riboside transport
   N Ribosylnicotinamide [periplasm] -> N Ribosylnicotinamide [cytosol]
   Genes: pnuC [ECED1_0712]

4. Octadecanoate transport via proton symport
   H+ [periplasm] + Octadecanoate (n-C18:0) [periplasm] -> H+ [cytosol] + Octadecanoate (n-C18:0) [cytosol]
   Genes: vacJ [ECED1_2808]

5. L-gulonate transport
   L-gulonate [extracellular space] <-> L-gulonate [periplasm]
   Genes: phoE [ECED1_0275] or ompC [ECED1_2681]

6. Tetradecanoate transport via proton symport
   H+ [periplasm] + Tetradecanoate (n-C14:0) [periplasm] -> H+ [cytosol] + Tetradecanoate (n-C14:0) [cytosol]
   Genes: yfdC [ECED1_2810]

7. Dodecanoate transport via proton symport
   Dodecanoate (n-C12:0) [periplasm] + H+ [periplasm] -> Dodecanoate (n-C12:0) [cytosol] + H+ [cytosol]
   Genes: yfdC [ECED1_2810]

8. Myo-inositol transport
   H+ [periplasm] + Myo-Inositol [periplasm] -> H+ [cytosol] + Myo-Inositol [cytosol]

9. Inositol transport in via proton symport
   H+ [extracellular space] + Myo-Inositol [extracellular space] <-> H+ [cytosol] + Myo-Inositol [cytosol]

10. Tricarballylate transport into periplasm
   Tricarballylate [extracellular space] -> Tricarballylate [periplasm]

11. L-leucine transport in via sodium symport
   L-Leucine [periplasm] + Sodium [periplasm] <-> L-Leucine [cytosol] + Sodium [cytosol]
   Genes: brnQ [ECED1_0424]

12. 4-hydroxy-L-threonine transport
   4-Hydroxy-L-threonine [extracellular space] <-> 4-Hydroxy-L-threonine [periplasm]
   Genes: phoE [ECED1_0275] or ompC [ECED1_2681]

13. Octadecenoate transport via proton symport
   H+ [periplasm] + Octadecenoate (n-C18:1) [periplasm] -> H+ [cytosol] + Octadecenoate (n-C18:1) [cytosol]
   Genes: vacJ [ECED1_2808]

14. Glycine betaine transport via proton symport (periplasm)
   Glycine betaine [periplasm] + H+ [periplasm] <-> Glycine betaine [cytosol] + H+ [cytosol]
   Genes: proP [ECED1_4845]

15. Hexadecanoate transport via proton symport
   H+ [periplasm] + Hexadecanoate (n-C16:0) [periplasm] -> H+ [cytosol] + Hexadecanoate (n-C16:0) [cytosol]
   Genes: fadL [ECED1_2807]

Genes: phoE, ompC, chbA, chbB, chbC, ptsH, ptsI, pnuC, vacJ, yfdC, brnQ, proP, fadL

Subsystem: Transport